# Cyp4a12 (Cytochrome P450 4A12, P24464), Rattus norvegicus

Lipid metabolism enzyme curated in SwissLipids (SLP:000000745). Curated reactions: 2.

- NADPH + dodecanoate + O2 + H+ => NADP+ + (11R)-hydroxydodecanoate + H2O [RHEA:41725]
- dodecanoate + O2 + reduced [NADPH—hemoprotein reductase] => 12-hydroxydodecanate + H+ + H2O + oxidized [NADPH—hemoprotein reductase] [RHEA:38948]